Text mining of the figure suggests these Homo sapiens genes: ATP8A2, YME1L1, UCN2, CNDP2, WDTC1, RAD51, SGSM3, DNAJB6, DNAJA2, DNAJC14, LONP1, GJB2

Caption: Schematic view of a M. pneumoniae cell during cell division. The right cell compartment shows how protein homeostasis and quality control occur in a minimal cell organism. Protein folding processes with the main chaperones involved are shown: MPN021 (DnaJ), MPN120 (GrpE), MPN331 (Tig), MPN434 (DnaK), MPN531 (ClpB), MPN573 (GroEL), and MPN574 (GroES). Translocation of proteins across the cell membrane through the Sec‐translocation pathway is also shown, including the role of FtsH in regulating its proper assembly. Components of the Sec pathway are MPN184 (SecY), MPN068 (SecE), and MPN396 (SecD). Secreted and membrane‐associated proteins containing signal peptides are delivered to the membrane by MPN210 (SecA) or co‐translationally through the signal recognition particle MPN061 (SRP). All intracellular proteases and peptidases encoded in M. pneumoniae are also represented with their main functions. These include MPN671 (FtsH) and MPN332 (Lon) ATP‐dependent proteases, and peptidases involved in peptide degradation such as MPN022 (Pip), MPN197 (PepF), MPN470 (PepP), MPN572 (PepA), and in protein processing and maturation, such as MPN186 (Map), MPN326 (Prp), and MPN293 (Lsp). Regulation of specific protease and chaperone genes through the MPN124 (HrcA) regulatory system is illustrated. Also the presence of a putative SPase‐I like protein (not yet identified) and the Opp transport system is shown. The left cell compartment shows the major regulatory functions of Lon‐ and FtsH‐controlling specific cellular pathways. Finally, essentiality of the genes involved in this model is shown as E, essential; F, fitness; NE, non‐essential.
Paper: Protein quality control and regulated proteolysis in the genome‐reduced organism Mycoplasma pneumoniae . Raul Burgos, et al. Mol Syst Biol. 2020 Dec;16(12):e9530. PMC7737663, F7
Pathway figure: Protein quality control and regulated proteolysis in the genome‐reduced organism Mycoplasma pneumoniae
